Signed pathway graph from Reactome. Organism: Homo sapiens.

- F2 activates or gives rise to (+) F2
- F7 activates or gives rise to (+) F7
- F9 activates or gives rise to (+) F9
- PROS1 activates or gives rise to (+) PROS1
- PROZ activates or gives rise to (+) PROZ
- UniProt:Q14393 GAS6 subunit 31 691 31-691 activates or gives rise to (+) UniProt:Q14393 GAS6 subunit 31 691 31-691
- pro-factor X activates or gives rise to (+) pro-factor X
- pro-protein C activates or gives rise to (+) pro-protein C

Genes (6): F2, F7, F9, GAS6, PROS1, PROZ

Pathway: Transport of gamma-carboxylated protein precursors from the endoplasmic reticulum to the Golgi apparatus